Local control of Beta-adrenergic stimulation: Effects on ventricular myocyte electrophysiology and Ca2+-transient
Local control of β-adrenergic stimulation: Effects on ventricular myocyte electrophysiology and Ca2+-transient. Jordi Heijman, et al. J Mol Cell Cardiol. ;50(5):863-871. PMC3075371, Figure 1

A. Schematic of the canine ventricular cell model including Ca2+ handling, electrophysiology, CaMKII signaling pathway and βAR signaling domains. Substrates modulated by PKA phosphorylation are indicated in red. Model CaMKII targets include PLB/Serca and RyR. B-D, Detailed schematics of the interactions in the extracaveolar (ECAV; B), cytosolic (CYT; C) and caveolar (CAV; D) signaling domains. Abbreviations are defined in the section 1.1 of the . Model code is provided in the Research Section of http://rudylab.wustl.edu.

Candidate Homo sapiens genes, from OCR of the figure and alias matching: INA, BAS, ICA1, CA1
